A glycan

Properties
- Mass: 2068.9 (Asn)
- Composition: (GlcNAc)3 (Man)9 (Asn)1

Name of this glycan: (GlcNAc)3 (Man)9 (Asn)1
KEGG glycan G04161

Cross-references
- CCSD
- GlyTouCan: G27241WX
- JCGGDB: JCGG-STR007005
